Type: synthetic organic

Targets:
polybromo 1 [PBRM1] (inhibitor, binding, selective; pKd 7.3; human)
SWI/SNF related BAF chromatin remodeling complex subunit ATPase 4 [SMARCA4] (inhibitor, binding, selective; pKd 7.1; human)

Ligand: PFI-3